let-1 (WB:WBGene00002279)
Organism: Caenorhabditis elegans
Type: Gene Ontology causal activity model

Annotated activities:
- WBGene00002279 acts causally upstream of or within embryo development ending in birth or egg hatching [PMID 574105]
- WBGene00002279 acts causally upstream of or within nematode larval development [PMID 574105]